MNXR116079: NADH dehydrogenase (quinone)

Reaction: NADH (MNXM10) + H(+) (MNXM1) + menadione (MNXM2397) = menadiol (MNXM3658) + NAD(+) (MNXM8)
Mass and charge balanced.
Compounds:
- NADH (MNXM10; chebi:57945), C21H27N7O14P2, charge -2, SMILES NC(=O)C1=CN([C@@H]2O[C@H](COP(=O)([O-])OP(=O)([O-])OC[C@H]3O[C@@H](N4C=NC5=C4N=CN=C5N)[C@H](O)[C@@H]3O)[C@@H](O)[C@H]2O)C=CC1
- H(+) (MNXM1; mnx:PROTON), H, charge 1, SMILES [H+]
- menadione (MNXM2397; chebi:28869), C11H8O2, charge 0, SMILES CC1=CC(=O)C2=CC=CC=C2C1=O
- menadiol (MNXM3658; chebi:6746), C11H10O2, charge 0, SMILES CC1=CC(O)=C2C=CC=CC2=C1O
- NAD(+) (MNXM8; chebi:57540), C21H26N7O14P2, charge -1, SMILES NC(=O)C1=CC=C[N+]([C@@H]2O[C@H](COP(=O)([O-])OP(=O)([O-])OC[C@H]3O[C@@H](N4C=NC5=C4N=CN=C5N)[C@H](O)[C@@H]3O)[C@@H](O)[C@H]2O)=C1
EC numbers: 1.1.1.184 (carbonyl reductase (NADPH)); 1.1.1.188 (prostaglandin-F synthase); 1.1.1.328 (nicotine blue oxidoreductase); 1.5.1.20 (methylenetetrahydrofolate reductase [NAD(P)H]); 1.6.5.2 (NAD(P)H dehydrogenase (quinone)); 1.6.5.9 (NADH:ubiquinone reductase (non-electrogenic)); 1.6.99.5 (Transferred entry: 1.6.5.11)

The same reaction in each source database:
- MetaCyc NADH-DEHYDROGENASE-QUINONE-RXN (NADH dehydrogenase (quinone)): NADH + menadione + H+ => NAD+ + menadiol
- Rhea 69695: menadione + NADH + H(+) = menadiol + NAD(+)
- SABIO-RK 10112: NADH + H+ + Menadione = NAD+ + Menadiol
- ModelSEED rxn20262 (NADH dehydrogenase (quinone); NADH-DEHYDROGENASE-QUINONE-RXN.c): NADH + H+ + Menadione = NAD + Menadiol
- ModelSEED rxn37692 (NADH dehydrogenase (quinone); NADH-DEHYDROGENASE-QUINONE-RXN.m): NADH + H+ + Menadione = NAD + Menadiol
